Isohexadecanoylcardiolipin (B. subtilis) (cpd15799) in ModelSEED biochemistry

formula C73H140O17P2, charge -2, mass 1350.0

Formed in:
- 2 Diisohexadecanoylphosphatidylglycerol <=> Glycerol + Isohexadecanoylcardiolipin (B. subtilis) (rxn10342)
Consumed in:
- 0.01816 phosphatidylethanolamine ditetradecanoyl + 0.07327 phosphatidylethanolamine dihexadecanoyl + 0.02483 phosphatidylethanolamine dioctadecanoyl + 0.005699 Phosphatidylglycerol ditetradecanoyl + 0.02308 Phosphatidylglycerol dihexadecanoyl + 0.007846 Phosphatidylglycerol dioctadecanoyl + 0.05369 Diisoheptadecanoylphosphatidylethanolamine + 0.1262 Dianteisoheptadecanoylphosphatidylethanolamine + 0.008684 Diisotetradecanoylphosphatidylethanolamine + 0.1459 Diisopentadecanoylphosphatidylethanolamine + 0.2473 Dianteisopentadecanoylphosphatidylethanolamine + 0.0341 Diisohexadecanoylphosphatidylethanolamine + 0.008709 Triglucosyl-1,2 dipalmitoylglycerol + 0.002095 Triglucosyl-1,2 dimyristoylglycerol + 0.003029 Triglucosyl-1,2 distearoylglycerol + 0.006468 Triglucosyl-1,2 diisoheptadecanoylglycerol + 0.0152 Triglucosyl-1,2 dianteisoheptadecanoylglycerol + 0.001002 Triglucosyl-1,2 diisotetradecanoylglycerol + 0.0171 Triglucosyl-1,2 diisopentadecanoylglycerol + 0.02897 Triglucosyl-1,2 dianteisopentadecanoylglycerol + 0.004053 Triglucosyl-1,2 diisohexadecanoylglycerol + 0.01694 Diisoheptadecanoylphosphatidylglycerol + 0.03982 Dianteisoheptadecanoylphosphatidylglycerol + 0.002726 Diisotetradecanoylphosphatidylglycerol + 0.04589 Diisopentadecanoylphosphatidylglycerol + 0.07776 Dianteisopentadecanoylphosphatidylglycerol + 0.01074 Diisohexadecanoylphosphatidylglycerol + 0.01447 Diglucosyl-1,2 dipalmitoylglycerol + 0.003517 Diglucosyl-1,2 dimyristoylglycerol + 0.004989 Diglucosyl-1,2 distearoylglycerol + 0.0107 Diglucosyl-1,2 diisoheptadecanoylglycerol + 0.02515 Diglucosyl-1,2 dianteisoheptadecanoylglycerol + 0.001682 Diglucosyl-1,2 diisotetradecanoylglycerol + 0.02855 Diglucosyl-1,2 diisopentadecanoylglycerol + 0.04838 Diglucosyl-1,2 dianteisopentadecanoylglycerol + 0.006735 Diglucosyl-1,2 diisohexadecanoylglycerol + 0.01119 Monoglucosyl-1,2 dipalmitoylglycerol + 0.00276 Monoglucosyl-1,2 dimyristoylglycerol + 0.003807 Monoglucosyl-1,2 distearoylglycerol + 0.008216 Monoglucosyl-1,2 diisoheptadecanoylglycerol + 0.01931 Monoglucosyl-1,2 dianteisoheptadecanoylglycerol + 0.00132 Monoglucosyl-1,2 diisotetradecanoylglycerol + 0.02224 Monoglucosyl-1,2 diisopentadecanoylglycerol + 0.03768 Monoglucosyl-1,2 dianteisopentadecanoylglycerol + 0.005208 Monoglucosyl-1,2 diisohexadecanoylglycerol + 0.002845 Palmitoyllysylphophatidylglycerol + 0.0006934 Myristoyllysylphophatidylglycerol + 0.0009777 Stearoyllysylphophatidylglycerol + 0.0021 Isoheptadecanoyllysylphophatidylglycerol + 0.004935 Anteisoheptadecanoyllysylphophatidylglycerol + 0.0003316 Isotetradecanoyllysylphophatidylglycerol + 0.005621 Isopentadecanoyllysylphophatidylglycerol + 0.009523 Anteisopentadecanoyllysylphophatidylglycerol + 0.001324 Isohexadecanoyllysylphophatidylglycerol + 0.0005977 Palmitoylcardiolipin (B. subtilis) + 0.0001484 Myristoylcardiolipin (B. subtilis) + 0.0002022 Stearoylcardiolipin (B. subtilis) + 0.0004375 Isoheptadecanoylcardiolipin (B. subtilis) + 0.001028 Anteisoheptadecanoylcardiolipin (B. subtilis) + 0.001192 Isopentadecanoylcardiolipin (B. subtilis) + 0.002019 Anteisopentadecanoylcardiolipin (B. subtilis) + 0.0002781 Isohexadecanoylcardiolipin (B. subtilis) <=> Lipid composition of B. subtilis (rxn10201)
- 6.06e-05 phosphatidylethanolamine ditetradecanoyl + 5.57e-05 phosphatidylethanolamine dihexadecanoyl + 5.15e-05 phosphatidylethanolamine dioctadecanoyl + 5.78e-05 Phosphatidylglycerol ditetradecanoyl + 5.33e-05 Phosphatidylglycerol dihexadecanoyl + 4.95e-05 Phosphatidylglycerol dioctadecanoyl + 5.35e-05 Diisoheptadecanoylphosphatidylethanolamine + 5.35e-05 Dianteisoheptadecanoylphosphatidylethanolamine + 6.06e-05 Diisotetradecanoylphosphatidylethanolamine + 5.8e-05 Diisopentadecanoylphosphatidylethanolamine + 5.8e-05 Dianteisopentadecanoylphosphatidylethanolamine + 5.57e-05 Diisohexadecanoylphosphatidylethanolamine + 5.14e-05 Diisoheptadecanoylphosphatidylglycerol + 5.14e-05 Dianteisoheptadecanoylphosphatidylglycerol + 5.78e-05 Diisotetradecanoylphosphatidylglycerol + 5.55e-05 Diisopentadecanoylphosphatidylglycerol + 5.55e-05 Dianteisopentadecanoylphosphatidylglycerol + 5.33e-05 Diisohexadecanoylphosphatidylglycerol + 2.85e-05 Palmitoylcardiolipin (B. subtilis) + 3.11e-05 Myristoylcardiolipin (B. subtilis) + 2.63e-05 Stearoylcardiolipin (B. subtilis) + 2.74e-05 Isoheptadecanoylcardiolipin (B. subtilis) + 2.74e-05 Anteisoheptadecanoylcardiolipin (B. subtilis) + 2.97e-05 Isopentadecanoylcardiolipin (B. subtilis) + 2.97e-05 Anteisopentadecanoylcardiolipin (B. subtilis) + 2.85e-05 Isohexadecanoylcardiolipin (B. subtilis) <=> Generic lipid content (rxn11921)
- 0.0002371 Isoheptadecanoylcardiolipin (B. subtilis) + 0.0002576 Isopentadecanoylcardiolipin (B. subtilis) + 0.0002469 Isohexadecanoylcardiolipin (B. subtilis) <=> Isobranched carbiolipin (rxn12463)
- 0.0115188 Phosphatidylglycerol ditetradecanoyl + 0.0466491 Phosphatidylglycerol dihexadecanoyl + 0.0158583 Phosphatidylglycerol dioctadecanoyl + 0.0176025 Triglucosyl-1,2 dipalmitoylglycerol + 0.00423439 Triglucosyl-1,2 dimyristoylglycerol + 0.00612218 Triglucosyl-1,2 distearoylglycerol + 0.0130731 Triglucosyl-1,2 diisoheptadecanoylglycerol + 0.0307221 Triglucosyl-1,2 dianteisoheptadecanoylglycerol + 0.00202523 Triglucosyl-1,2 diisotetradecanoylglycerol + 0.0345623 Triglucosyl-1,2 diisopentadecanoylglycerol + 0.0585539 Triglucosyl-1,2 dianteisopentadecanoylglycerol + 0.00819188 Triglucosyl-1,2 diisohexadecanoylglycerol + 0.0342389 Diisoheptadecanoylphosphatidylglycerol + 0.0804838 Dianteisoheptadecanoylphosphatidylglycerol + 0.00550976 Diisotetradecanoylphosphatidylglycerol + 0.0927524 Diisopentadecanoylphosphatidylglycerol + 0.157168 Dianteisopentadecanoylphosphatidylglycerol + 0.0217076 Diisohexadecanoylphosphatidylglycerol + 0.0292466 Diglucosyl-1,2 dipalmitoylglycerol + 0.00710852 Diglucosyl-1,2 dimyristoylglycerol + 0.0100837 Diglucosyl-1,2 distearoylglycerol + 0.0216267 Diglucosyl-1,2 diisoheptadecanoylglycerol + 0.0508329 Diglucosyl-1,2 dianteisoheptadecanoylglycerol + 0.00339964 Diglucosyl-1,2 diisotetradecanoylglycerol + 0.057705 Diglucosyl-1,2 diisopentadecanoylglycerol + 0.0977851 Diglucosyl-1,2 dianteisopentadecanoylglycerol + 0.0136127 Diglucosyl-1,2 diisohexadecanoylglycerol + 0.0226171 Monoglucosyl-1,2 dipalmitoylglycerol + 0.00557848 Monoglucosyl-1,2 dimyristoylglycerol + 0.00769467 Monoglucosyl-1,2 distearoylglycerol + 0.0166061 Monoglucosyl-1,2 diisoheptadecanoylglycerol + 0.0390292 Monoglucosyl-1,2 dianteisoheptadecanoylglycerol + 0.00266797 Monoglucosyl-1,2 diisotetradecanoylglycerol + 0.0449513 Monoglucosyl-1,2 diisopentadecanoylglycerol + 0.0761584 Monoglucosyl-1,2 dianteisopentadecanoylglycerol + 0.0105264 Monoglucosyl-1,2 diisohexadecanoylglycerol + 0.00575028 Palmitoyllysylphophatidylglycerol + 0.00140149 Myristoyllysylphophatidylglycerol + 0.00197612 Stearoyllysylphophatidylglycerol + 0.0042445 Isoheptadecanoyllysylphophatidylglycerol + 0.00997457 Anteisoheptadecanoyllysylphophatidylglycerol + 0.000670226 Isotetradecanoyllysylphophatidylglycerol + 0.0113611 Isopentadecanoyllysylphophatidylglycerol + 0.0192478 Anteisopentadecanoyllysylphophatidylglycerol + 0.00267606 Isohexadecanoyllysylphophatidylglycerol + 0.00120806 Palmitoylcardiolipin (B. subtilis) + 0.000299945 Myristoylcardiolipin (B. subtilis) + 0.000408685 Stearoylcardiolipin (B. subtilis) + 0.00088427 Isoheptadecanoylcardiolipin (B. subtilis) + 0.00207778 Anteisoheptadecanoylcardiolipin (B. subtilis) + 0.00240926 Isopentadecanoylcardiolipin (B. subtilis) + 0.00408078 Anteisopentadecanoylcardiolipin (B. subtilis) + 0.000562093 Isohexadecanoylcardiolipin (B. subtilis) <=> Lipid composition of B. subtilis (rxn13568)